Automatic matches of the figure's words to Homo sapiens gene names (unchecked): TLR3, IRF3, TLR9, TLR7, MYD88, CXCL10

Caption: Model of the signaling cascade in response to the release of dsRNA from LRV particles, production of IFNβ and secretion of proinflammatory cytokines and chemokines. The main pathway involved in this process is highlighted in bold. (1) Phagocytosis of LRV infected promastigotes by phagocytes (macrophages); (2) promastigotes differentiate into amatigotes, which reside in phagolysosomes; (3) death of some parasites (promastigotes and amastigotes), release of LRV and of dsRNA, which binds to TLR3; (4) activation of TLR3 via TRIF and signal transmission via the transcription factors IRF3 and NFκB; (5) activation and secretion of IFNβ; (6) binding of IFNβ to its receptor and activation of pro-inflammatory cytokines and chemokines genes (autocrine loop); (7) synthesis and secretion of pro-inflammatory cytokines and chemokines such as TNFα, IL-6, CCL and CXCL10 leading to increased parasitemia and pathology.
Paper: Muco-cutaneous leishmaniasis in the New World. Catherine Ronet, et al. Virulence. 2011 Nov-Dec;2(6):547-552. PMC3260548, F1
Pathway figure: The signaling cascade in response to the release of dsRNA from LRV particles, production of IFNB and secretion of proinflammatory cytokines and chemokines
